Target: EPH receptor B4
Class: catalytic receptor
Family: Type XIII RTKs: Ephrin receptor family
Genes: human EPHB4; mouse Ephb4

Ligands:
NVP-BHG712 (inhibitor, inhibition; pKd 8.2; human; PMID 29928781)
NVP-BHG712 isomer (inhibitor, inhibition; pKd 6.8; human; PMID 29928781)
compound 20 [PMID: 23489211] (inhibitor, inhibition; pIC50 5.4; mouse; PMID 23489211)
compound 66 [PMID: 19788238] (inhibitor, inhibition; pIC50 8.8; human; PMID 19788238)
tesevatinib (inhibitor, inhibition; pIC50 8.9; human; PMID 17575237)